MNXR118181: reaction in the MetaNetX namespace

Reaction: N2 [side 1] + H2O [side 1] = nitrous oxide [side 1] + 2 e(-) [side 2]
Not balanced or not checked. Transport between compartments.
Compounds:
- N2 (MNXM51036; chebi:17997), N2, charge 0, SMILES N#N
- H2O (WATER; mnx:WATER), H2O, charge 0, SMILES [H]O[H]
- nitrous oxide (MNXM738430; chebi:17045), N2O, charge 0, SMILES N#[N+][O-]
- e(-) (MNXM861; chebi:10545)

The same reaction in each source database:
- MetaCyc RXN-13581: nitrous oxide [outside] + 2 H+ [outside] + 2 E- [inside] => N2 [outside] + H2O [outside]
